MNXR173691: R09395

Reaction: precursor Z hydrate (MNXM1103916) + 2 Sulfur donor (MNXM4111) = Molybdopterin (MNXM1365591)
Not balanced or not checked.
Compounds:
- precursor Z hydrate (MNXM1103916; chebi:60210), C10H14N5O8P, charge 0, SMILES NC1=NC2=C(N[C@@H]3[C@H](N2)O[C@@H]2COP(=O)(O)O[C@@H]2C3(O)O)C(=O)N1
- Sulfur donor (MNXM4111; chebi:80867)
- Molybdopterin (MNXM1365591; seedM:cpd03520), C10H11N5O6PS2, charge -3, SMILES NC1=NC(=O)C2=C(N1)N[C@@H]1O[C@H](COP(=O)([O-])[O-])C(=S)C([S-])[C@@H]1N2

The same reaction in each source database:
- ModelSEED rxn16232 (R09395; thiocarboxylated molybdopterin synthase:cyclic pyranopterin phosphate sulfurtransferase): 2 S-donor + Precursor Z = Molybdopterin
